# propanediol dehydratase-reactivating factor large subunit
KEGG ortholog K27264
Symbol: pduG

Functional classification
KEGG Orthology (KO) > Not Included in Pathway or Brite > Unclassified: metabolism > Carbohydrate metabolism

Cross-references
COG: COG0849

References
Bobik TA et al. The propanediol utilization (pdu) operon of Salmonella enterica serovar Typhimurium LT2 includes genes necessary for formation of polyhedral organelles involved in coenzyme B(12)-dependent 1, 2-propanediol degradation. J Bacteriol 181:5967-75 (1999) doi:10.1128/JB.181.19.5967-5975.1999
